Biosynthetic pathway from EPA to 5S,18R‐DiHEPE (RvE2) and 5S,18S‐DiHEPE (18S‐RvE2) via 18R‐HEPE and 18S‐HEPE in the presence of cysteine as a reducing agent by the sequential reactions of the engineered 18R‐LOX from S
Altering 15‐Lipoxygenases to 18‐Lipoxygenases and Their Application to the Production of 5,18‐Dihydroxyeicosapentaenoic Acids. Jin Lee, et al. Biotechnol Bioeng. 2025 Apr 16;122(7). PMC12152508, F1

Biosynthetic pathway from EPA to 5S,18R‐DiHEPE (RvE2) and 5S,18S‐DiHEPE (18S‐RvE2) via 18R‐HEPE and 18S‐HEPE in the presence of cysteine as a reducing agent by the sequential reactions of the engineered 18R‐LOX from S. cellulosum or engineered 18S‐LOX from A. violaceum and D. rerio 5S‐LOX, respectively. The biosynthetic pathways from EPA to RvE2 and from 18S‐RvE2 via 5S‐HEPE are unavailable because the engineered 18R‐LOX and 18S‐LOX exhibited little activity for 5S‐HEPE
